Organism: Parabacteroides distasonis (strain ATCC 8503 / DSM 20701 / CIP 104284 / JCM 5825 / NCTC 11152)

Sub-pathway: glycine from L-serine
Step 1 of 1: Serine hydroxymethyltransferase, gene glyA (BDI_1271), UniProt A6LBG7, EC 2.1.2.1
  (6R)-5,10-methylene-5,6,7,8-tetrahydrofolate + glycine + H2O = (6S)-5,6,7,8-tetrahydrofolate + L-serine [RHEA:15481]
  Cofactors: pyridoxal 5'-phosphate
  Location: Cytoplasm
  Evidence for the pathway: by sequence model

Pathway: glycine biosynthesis (amino-acid biosynthesis) in Parabacteroides distasonis (strain ATCC 8503 / DSM 20701 / CIP 104284 / JCM 5825 / NCTC 11152).
